SEED subsystem: Heme biosynthesis orphans

This is an attempt to gather some of the genes associated with heme biosynthesis,
which are not in other subsystems, and that create paralogy problems.

The first group are genes in heme d1 synthesis. They are required.

The following 2 groups are genes often clusted with heme or porphorin synthesis genes,
but which do not seem to have quite as well defined a function.

Variants:

1 = NirDGLH(J) - this is heme d1 synthesis (indicated by presence of NirS)
2 = NirD2,G2,L2,H2,(J) - these are all Halophiles, and look very much like heme d1 genes
3 = NirDG,NirLH - these clearly predate the NirD-NirG and NirL-NirH divergences

NirJ and NirJ2 are radical-SAM proteins that are often confused with PqqE (which is why
this all got started).###############################
LITERATURE